Ortholog: UDP-N-acetylglucosamine 3-dehydrogenase
KEGG ortholog K18855
EC: 1.1.1.374

## Functional classification
- KEGG Orthology (KO) > Not Included in Pathway or Brite > Unclassified: metabolism > Enzymes with EC numbers
- Enzymes > 1. Oxidoreductases > 1.1  Acting on the CH-OH group of donors > 1.1.1  With NAD+ or NADP+ as acceptor > 1.1.1.374  UDP-N-acetylglucosamine 3-dehydrogenase

## Cross-references
- COG: COG0673

## References
- Namboori SC and Graham DE. Enzymatic analysis of uridine diphosphate N-acetyl-D-glucosamine. Anal Biochem 381:94-100 (2008) doi:10.1016/j.ab.2008.06.034
